Reaction: diphosphate + (+)-endo-beta-bergamotene = (2E,6E)-farnesyl diphosphate
Mass and charge balanced.
Compounds:
- diphosphate (MNXM11; chebi:33019), HO7P2, charge -3, SMILES [H]OP(=O)([O-])OP(=O)([O-])[O-]
- (+)-endo-beta-bergamotene (MNXM4142; chebi:61678), C15H24, charge 0, SMILES C=C1CC[C@H]2C[C@@H]1[C@@]2(C)CCC=C(C)C
- (2E,6E)-farnesyl diphosphate (MNXM1363833; chebi:175763), C15H25O7P2, charge -3, SMILES CC(C)=CCC/C(C)=C/CC/C(C)=C/COP(=O)([O-])OP(=O)([O-])[O-]

The same reaction in each source database:
- ModelSEED: Farnesyldiphosphate = PPi + H+ + (+)-endo-beta-Bergamotene

Names: RXN-10566.c
EC numbers: 4.2.3.-
Source identifiers: ModelSEED rxn28152
MetaNetX MNXR178214
